Organism: Microcystis aeruginosa (strain NIES-843 / IAM M-2473)

Sub-pathway: quinolinate from iminoaspartate
Step 1 of 1: Quinolinate synthase, gene nadA (MAE_32960), UniProt B0JLU4, EC 2.5.1.72
  iminosuccinate + dihydroxyacetone phosphate => quinolinate + phosphate + 2 H2O + H(+) [RHEA:25888]
  Cofactors: [4Fe-4S] cluster
  Location: Cytoplasm
  Function: Catalyzes the condensation of iminoaspartate with dihydroxyacetone phosphate to form quinolinate.
  Evidence for the pathway: by sequence model

Pathway: NAD(+) biosynthesis (cofactor biosynthesis) in Microcystis aeruginosa (strain NIES-843 / IAM M-2473).
